Automatic matches of the figure's words to Homo sapiens gene names (unchecked): GPR162, TCEA1, TCF23

Caption: Diagram of voltage-gated calcium channel subunit topology. Voltage-gated calcium channel subunit topology showing major drug binding mechanisms. Channel inhibition can be induced by modification of channel gating (blue arrows, gating modifiers) by interaction with extracellular regions within one or more of the four voltage-sensing domains (VSDs) (e.g., peptide toxins, such as ω-agatoxin IVA; section III.D.2), or within the activation gates of the pore domain (PD) channel, formed by all four S5–S6 helices together (e.g., DHP LTCC blocker; section III.D). Direct block of the pore from the extracellular side (by peptide toxins such as ω-conotoxin GVIA; section II.D.2) or small molecules (with access from the cytoplasmic side) can also target regions within the ion conducting pathway and obstruct permeation through the pore (black arrows; pore blockers). Some drugs also act through both mechanisms (e.g., phenylalkylamine LTCC blockers; section II.D.1). For structural features, also see . The α2δ ligands (magenta arrow) can modify channel trafficking.
Paper: The Physiology, Pathology, and Pharmacology of Voltage-Gated Calcium Channels and Their Future Therapeutic Potential. Gerald W. Zamponi, et al. Pharmacol Rev. 2015 Oct;67(4):821-870. PMC4630564, F1
Pathway figure: Diagram of voltage-gated calcium channel subunit topology
